putative peptide transport system ATP-binding protein
KEGG ortholog K16917
Symbol: yydI

Pathways
- ABC transporters (map02010)

Functional classification
- KEGG Orthology (KO) > Brite Hierarchies > Protein families: signaling and cellular processes > Transporters
- Transporters > ABC transporters, prokaryotic type > ABC-2 type and other transporters > Putative peptide transporter

Genes in model organisms
- Bacillus subtilis subsp. subtilis 168: yydI

Cross-references
- TC: 3.A.1.133.1

References
- Butcher BG et al. The yydFGHIJ operon of Bacillus subtilis encodes a peptide that induces the LiaRS two-component system. J Bacteriol 189:8616-25 (2007) doi:10.1128/JB.01181-07
